# 7a

Organism: SARSCoV1
Source: PhosphoSitePlus regulatory sites

Modified sites with a known effect (1):
- K120 ubiquitylation: LCFTIKRkTE_____ | function: molecular association, regulation; intracellular localization | protein binding: TAK1 (induced); IKKG (induced) | note: Accessory protein 7a and | nsp6-pp1a-pp1ab  ubiquitiylation are required for the recruitment of NEMO and TAK1 to ORF7a and required for NF-kB activation. | PMID 35856559

UniProt: P59635
